EIF2S2: pathway-derived functional interactions
Reactome functional interaction network. Organism: Homo sapiens.

EIF2S2 is acted on by [activation, catalysis] EIF2AK1, EIF2AK2, EIF2AK3, EIF2AK4.
EIF2S2 is acted on by [activation, same complex, shared input] EIF1AX.
EIF2S2 is acted on by [activation, shared input] EIF5.
EIF2S2 is acted on by [activation] DELE1, NPY4R2.
EIF2S2 is acted on by [catalysis, same complex, shared input] EIF2B1, EIF2B2, EIF2B3, EIF2B4, EIF2B5, FAU, RPL13A, RPS10, RPS11, RPS12, RPS13, RPS14, RPS15, RPS15A, RPS16, RPS17, RPS18, RPS19, RPS2, RPS20, RPS21, RPS23, RPS24, RPS25, RPS26, RPS27, RPS27A, RPS28, RPS29, RPS3, RPS3A, RPS4X, RPS4Y1, RPS5, RPS6, RPS7, RPS8, RPS9, RPSA.
EIF2S2 is acted on by [catalysis] GCN1, RPL10, RPL10A, RPL11, RPL12, RPL13, RPL14, RPL15, RPL17, RPL18, RPL18A, RPL19, RPL21, RPL22, RPL23, RPL23A, RPL24, RPL26, RPL27, RPL27A, RPL28, RPL29, RPL3, RPL30, RPL31, RPL32, RPL34, RPL35, RPL35A, RPL36, RPL36A, RPL37, RPL37A, RPL38, RPL39, RPL4, RPL41, RPL5, RPL6, RPL7, RPL7A, RPL8, RPL9, RPLP0, RPLP1, RPLP2, UBA52.
EIF2S2 is functionally linked, without direction, to [same complex, shared input] AAG1, ABCF1, EIF2S1, EIF2S3, EIF3A, EIF3B, EIF3C, EIF3D, EIF3E, EIF3F, EIF3G, EIF3H, EIF3I, EIF3J, EIF3K, EIF3L, EIF3M, EIF4A1, EIF4A2, EIF4B, EIF4E, EIF4G1, EIF4H, PABPC1.
EIF2S2 is functionally linked, without direction, to [same complex] EIF2S3B.
EIF2S2 is functionally linked, without direction, to [same reaction] EIF1, MAPK3.